MAS1 (SGD:S000004153)
Organism: Saccharomyces cerevisiae S288C
Type: Gene Ontology causal activity model

Annotated activities:
- MAS1 acts in mitochondrial protein processing [direct assay: PMID 2007593]
- MAS1 has zinc ion binding [automatically integrated combinatorial: PMID 30358795]
Other statements:
- MAS1 (contributes to metalloendopeptidase activity) [direct assay: PMID 2905264]
- MAS1 (contributes to signal peptidase activity) [direct assay: PMID 8327505]
- MAS1 (located in mitochondrion) [high throughput direct assay: PMID 24769239]
- MAS1 (part of mitochondrial processing peptidase complex) [direct assay: PMID 2905264]